indol-3-ylmethylisothiocyanate-L-cysteine (cpd33884) in ModelSEED biochemistry

formula C13H14N3O2S2, charge -1, mass 309.4; SMILES [NH3+][C@@H](CSC(=S)[N-]Cc1c[nH]c2ccccc12)C(=O)[O-]; InChIKey PXXMQCDXUMTVFC-JTQLQIEISA-M

MetaCyc CPD-21171

Formed in:
- H2O + indol-3-ylmethylisothiocyanate-[gamma-Glu-Cys} <=> L-Glutamate + indol-3-ylmethylisothiocyanate-L-cysteine (rxn46594)
Consumed in:
- indol-3-ylmethylisothiocyanate-L-cysteine => 3-aminomethylindole + 2-thioxo1,3-thiazolidine-4-carboxylate (rxn44183)